Reaction: NAD+ + H2O + 4-Hydroxymethylsalicylaldehyde <-> NADH + H+ + 4-Hydroxymethylsalicylate (SABIO-RK)